Parvb (MGI:MGI:2153063)
Organism: Mus musculus
Type: Gene Ontology causal activity model

Annotated activities:
- Parvb has protein binding; input Dysf [physical interaction: PMID 20405035]